Regulon: Fur regulon
Species: Vibrio salmonicida LFI1238
Database: RegPrecise 3
Biological process: Iron homeostasis
Effector: Iron ion, (Fe2+)
Regulator family: FUR
Regulator locus tag: VSAL_I0833
Regulog: Fur - Vibrionales
Regulator type: Transcription factor
Regulation mode: repressor (activator)
Size: 54 genes in 21 operons
Method: comparative genomics reconstruction; positions are relative to the first gene's start codon

Regulated operons:
Operon hutW-huvX-hutZ
  Site: AAATGAGATCAATTATCAATT at -147 (score 5.8)
  hutW (VSAL_I1750): Radical SAM family protein HutW, similar to coproporphyrinogen III oxidase, oxygen-independent, associated with heme uptake
  huvX (VSAL_I1749): Putative heme iron utilization protein
  hutZ (VSAL_I1748): Pyridoxamine 5'-phosphate oxidase-related putative heme iron utilization protein # hutZ
Operon COG3315
  Sites: AATTGGTAATGATAGTCATTA at -40 (score 4.7); TAATGATAGTCATTATCATCT at -34 (score 5.4)
  COG3315 (VSAL_I2892): O-Methyltransferase involved in polyketide biosynthesis
Operon PF03929-PF10029-cbiM-VIBHAR_06747-VIBHAR_06746-PF01297-COG1121-COG1108-COG0803
  Site: CAACGCAAATCATTATCAATT at -61 (score 4.7)
  PF03929 (VSAL_II0118): Uncharacterized protein involved in iron uptake
  PF10029 (VSAL_II0119): Predicted periplasmic protein (DUF2271)
  cbiM (VSAL_II0120): ABC-type Co2+ transport system, periplasmic component
  VIBHAR_06747 (VSAL_II0121): conserved hypothetical protein
  VIBHAR_06746 (VSAL_II0122): conserved hypothetical protein
  PF01297 (VSAL_II0123): ABC transporter, metal-binding lipoprotein
  COG1121 (VSAL_II0124): ABC-type Mn/Zn transport systems, ATPase component
  COG1108 (VSAL_II0125): ABC-type Mn2+/Zn2+ transport systems, permease components
  COG0803 (VSAL_II0126): ABC-type metal ion transport system, periplasmic component/surface adhesin
Operon nrfA
  Site: AAATAAGAACCATTATTAATA at -227 (score 5.5)
  nrfA (VSAL_I1997): Formate-dependent nitrite reductase, periplasmic cytochrome c552 subunit
Operon PF10952
  Site: TAATGATAATAATTCTCAATT at -61 (score 6.1)
  PF10952 (VSAL_I1864): Protein of unknown function (DUF2753)
Operon fhuC-fhuD-fhuB
  Sites: GAATAAAAACAATTATCATTA at -81 (score 5.4); AAACAATTATCATTACTATTT at -75 (score 4.6)
  fhuC (VSAL_II0150): ABC-type cobalamin/Fe3+-siderophores transport system, ATPase component
  fhuD (VSAL_II0151): ABC-type Fe3+-hydroxamate transport system, periplasmic component
  fhuB (VSAL_II0152): ABC-type Fe3+-siderophore transport system, permease component
Operon fhuE-PF11932-exbB1-exbB2-exbD2-tonB-VC1543
  Site: AAATAAAAACGATTATCATTT at -82 (score 5.8)
  fhuE (VSAL_II0110): Putative ferrichrome-iron receptor
  PF11932 (VSAL_II0111): hypothetical protein
  exbB1 (VSAL_II0112): Biopolymer transport protein ExbB-related protein
  exbB2 (VSAL_II0113): TonB system transport protein ExbB2
  exbD2 (VSAL_II0114): TonB system transport protein ExbD2
  tonB (VSAL_II0115): Periplasmic protein TonB
  VC1543 (VSAL_II0116): TPR domain protein, putative component of TonB system
Operon PF07690
  Sites: AAATAGTAATGATAATTGTTT at -150 (score 4.6); TAATGATAATTGTTTTTATTC at -144 (score 5.4)
  PF07690 (VSAL_II0149): MFS transporter
Operon irpA
  Sites: TAATGATAAATATTTGCATTT at -128 (score 5.5); AAATAACAATAATTATCATTA at -83 (score 5.7)
  irpA (VSAL_I1786): Iron-regulated protein A precursor
Operon fhuA-fhuC
  Site: GCAAGAGAATCATTCTCATTT at -56 (score 4.7)
  fhuA (VSAL_II0909): TonB-dependent outer membrane receptor for iron siderophores
  fhuC (VSAL_II0908): Ferrichrome transport ATP-binding protein FhuC
Operon VV1_2646-pqiA-pqiB
  Site: TAATAGGAATCATTCTCATTG at -20 (score 5)
  VV1_2646 (VSAL_I1541): ABC-type multidrug transport system, ATPase and permease component
  pqiA (VSAL_I1540): Paraquat-inducible protein A
  pqiB (VSAL_I1539): Paraquat-inducible protein B
Operon COG3016
  Site: AGTTGATAATGATTACTATTA at -82 (score 5.2)
  COG3016 (VSAL_II0868): Conserved hypothetical iron-regulated protein
Operon VSAL_I0891
  Site: AATTGCGAACTATTATCATAT at -89 (score 5.2)
  VSAL_I0891: hypothetical protein
Operon nrfB-nfrC-nrfD
  Sites: TATTAATAATGGTTCTTATTT at -286 (score 5.5); CAATGAGAATTGATTTCAATG at -127 (score 4.5)
  nrfB (VSAL_I1998): Cytochrome c-type protein NrfB precursor
  nfrC (VSAL_I1999): Putative nitrite reductase, Fe-S protein (NrfC)
  nrfD (VSAL_I2000): Putative nitrate reductase, formate dependent (NrfD)
Operon pVSAL320_27-pVSAL320_28-pVSAL320_29-pVSAL320_30
  Site: AAATGAGATTCATTATTATTA at -66 (score 5.7)
  pVSAL320_27: putative periplasmic iron siderophore binding protein of ABC transporter
  pVSAL320_28: transport system permease protein
  pVSAL320_29: Iron(III) dicitrate transport ATP-binding protein FecE (TC 3.A.1.14.1)
  pVSAL320_30: hypothetical protein
Operon fbpA-fbpB-fbpC
  Site: TATTGATAAGTATTCTTATTA at -53 (score 5.4)
  fbpA (VSAL_I2588): Ferric iron ABC transporter, iron-binding protein
  fbpB (VSAL_I2587): Ferric iron ABC transporter, permease protein
  fbpC (VSAL_I2586): Ferric iron ABC transporter, ATP-binding protein
Operon VIBHAR_01767
  Site: AAATAAGAATAATTACTAAGT at -30 (score 5)
  VIBHAR_01767 (VSAL_II0573): hypothetical protein
Operon feoA-feoB-feoC
  Site: AAATAATAATGATTCTCACTA at -35 (score 5.7)
  feoA (VSAL_I2257): Ferrous iron transport protein A
  feoB (VSAL_I2258): Ferrous iron transport protein B
  feoC (VSAL_I2259): Ferrous iron transport protein C
Operon VSAL_I0884
  Site: AATTGATATAAGTTCTCATTT at -50 (score 5.4)
  VSAL_I0884: hypothetical protein
Operon frdA-frdB-frdC-frdD
  Site: CGATAAGAATCATTATCACTT at -256 (score 4.9)
  frdA (VSAL_I2788): fumarate reductase, flavoprotein subunit
  frdB (VSAL_I2789): fumarate reductase, iron-sulfur protein
  frdC (VSAL_I2790): fumarate reductase, 15 kDa hydrophobic protein
  frdD (VSAL_I2791): fumarate reductase, 13 kDa hydrophobic protein
Operon PF11449
  Sites: AAATGATAGTTGATAATAATT at -72 (score 4.6); AGTTGATAATAATTCTCATTT at -65 (score 5.8); TACTAATAATCATTCGCATTT at -39 (score 5.3)
  PF11449 (VSAL_II0074): Predicted manganese transporter, 11 TMS
